Curated chemical-gene interactions, Comparative Toxicogenomics Database
Organism: Oryctolagus cuniculus

The compound results in decreased activity of protein:
- MAP2K1 (PMID 10998351)

Interactions in context:
- the compound inhibits the reaction [Calcimycin results in increased activity of CASP3 protein] (PMID 16000378)
- the compound inhibits the reaction [Calcimycin affects the localization of CYCS protein] (PMID 16000378)
- the compound inhibits the reaction [Calcimycin results in increased phosphorylation of and results in increased activity of MAPK1 protein] (PMID 16000378)
- the compound inhibits the reaction [Calcimycin results in increased phosphorylation of and results in increased activity of MAPK3 protein] (PMID 16000378)
- the compound inhibits the reaction [Calcimycin results in increased expression of TP53 protein] (PMID 16000378)

Compound: U 0126 (MeSH C113580)
